TNFRSF19 (tumor necrosis factor receptor superfamily, member 19)
Signalling relations curated in SPIKE. Organism: Homo sapiens.

- Interacts with: TRAF2 (IP) [PMID 10809768, 16713569]; TRAF1 (IP) [PMID 10809768, 16713569]; TRAF5 (Y2H) [PMID 10809768, 17145710]